Pathway figure: Janus kinase/signal transducers and activators of transcription (JAK/STAT) signaling pathway
Paper: Cannabidiol as a Novel Therapeutic for Immune Modulation. Nadia Peyravian, et al. Immunotargets Ther. 2020;9:131-140. PMC7445536, F4
Possible Homo sapiens genes, matched automatically to the figure's text: JAK1, JAK2, JAK3, TYK2, STAT1, STAT5A, STAT6, STAT2, STAT3, STAT4, STAT5B

Caption: Janus kinase/signal transducers and activators of transcription (JAK/STAT) signaling pathway. Cytokines facilitate activation of receptor-bound JAKS leading to phosphorylation, dimerization, and translocation of STAT to the nucleus to promote transcription of target genes.
